Mast_cell_activation_March_2014 (GINsim logical model, repository sybila/biodivine-boolean-models)

Publication: PMID 25116096

This regulatory graph and the associated logical rules account for current data on mast cell activation in wild type and mutant conditions.
This logical model has been established on the basis of a detailed molecular map,  which can be found in the Reactome database (cf. enclosed link), along with further annotations.
The model and its analysis have been thoroughly presented in Niarakis et al  (2014).


Species
- Ag: levels 0-2; fixed. Allergic symptoms result from the release of granular and lipidic mediators and of cytokines by inflammatory cells. The whole process is initiated by the aggregation of mast cell and basophil high-affinity IgE receptors (Fc epsilon RI) by IgE and antigen. IgE-induced release of mediators and cytokines can be inhibited by cross-linking Fc epsilon RI to low-affinity IgG receptors (Fc gamma RII) which are constitutively expressed on mast cells and basophils.  (Daeron et al., 1995)
- Akt: levels 0-1. Phosphorylation of GAB2 results in its recruitment to membrane and activation of Phosphatidylinositol 3-kinase (PI3K), which catalyses the synthesis of Phosphatidylinositol-3,4,5-trisphosphate ( PIP 3 ) and thereby stimulates the AKT signaling pathway. (Yu et al, 2006)
- AP-1: levels 0-1. Activator protein 1 (AP-1) is a dimeric transcription factor composed of proteins belonging to the c-Fos, c-Jun, ATF and JDP families.  It regulates gene expression in response to a variety of stimuli, including cytokines, growth factors, stress, and bacterial and viral infections The bZIP domains of Jun and Fos form an X shaped  helical structure, which binds to the palindromic AP 1 site (TGAGTCA). (Glover and Harrison, 1995)
- Bcr: levels 0-1. BCR-ABL has been reported to interact with GRB2 and Rac1, including recently in mast cells. (Warmuth et al., 1997; Liu et al., 1998; Bounab et al., 2013)
- Btk: levels 0-1. Btk phopshorylates Plcγ. (Alvarez- Errico et al., 2009; Gilfillan and Rivera, 2009)
- C-Jun: levels 0-1. Encoded by the JUN gene. c-Jun  forms the AP-1 early response transcription factor in combination with c-Fos.  It is activated through double phosphorylation by the JNK pathway but has also a phosphorylation-independent function.  c-jun knockout is lethal, but transgenic animals with a mutated c-jun that cannot be phosphorylated (termed c-junAA) can survive. (Razin & Rivera, 2009)
- c-Fos: levels 0-1. c-Fos belongs to the Fos family of transcription factors, which includes c-Fos, FosB, Fra-1 and Fra-2, as well as smaller FosB splice variants, FosB2 and ΔFosB. It heterodimerises with c-jun to form the transcription factor AP-1. (Caputto et al., 2014)
- Ca: levels 0-1. Increase of intracellular calcium in mast cells is most crucial for mast cell degranulation.  Elevation of intracellular calcium is achieved by activation of PLC gamma.  Mast cells express both PLC gamma1 and PLC gamma2 isoforms and activation of these enzymes leads to conversion of phosphatidylinositol 4,5 bisphosphate (PIP2) into inositol triphosphate (IP3) and diacylglycerol (DAG).  The production of IP3 leads to mobilization of intracellular Ca+2, which later results in a sustained Ca+2 flux response that is maintained by an influx of extracellular Ca+2.  In addition to degranulation, an i
- CALCINEURIN: levels 0-1. Calcium-bound Calmodulin 2 ( Calmodulin ) associates with and activates the protein phosphatase 3, catalytic subunit ( Calcineurin A (catalytic) ).  Calcineurin A (catalytic) dephosphorylates NF-AT1(NFATC2) leading to theirs translocation to the nucleus. (Hogan et al., 2003)
- Cbp_PAG: levels 0-1. Csk binding protein. Adapter protei. (Rivera and Gilfillan, 2006)
- cCbl: levels 0-1; fixed. Ubiquitin-protein ligase cCbl.  C-cbl ubiquitinates Syk and promoting its proteasomal degradation. It Interacts with SH3 domain-containing proteins VAV1, FYN, FGR, PLCG1, GRB2, CRKL. (Gustin et al., 2006)
- Csk: levels 0-1. Lyn is required for phosphorylation of the lipid raft–localized COOH-terminal Src kinase (Csk)–binding protein and thus for membrane targeting of Csk .  Csk negatively regulates Src family kinases, such as Fyn. (Rivera and Gilfillan, 2006)
- DAG: levels 0-1. DAG activates many isoforms of Protein kinase C (PKC), including PKC-theta.
- Elk-1: levels 0-1. Mitogen-activated protein kinase kinases 1 and 2 ( MEK1 and MEK2 )  3 and 1 ( ERK1 and ERK2 ) lead to the activation of Elk1 transcription factor.  (Leslie, 2004)
- ERK: levels 0-1. ERK stands here for both  ERK1 and ERK2, which target the Elk1 transcription factor.  Moreover ERK phosphorylation activates cytosolic Phospholipase A2 ( PLA2 ), thereby contributing to the secretion of leukotrienes and prostaglandins, leading to inflammatory responses. (Leslie 2004)
- FceRI-IgE: levels 0-1. FceRI- IgE complex. FceRI has IgE binding alfa subunit, signal-amplifying β subunit, and two disulfide-linked signal initiating ɣ subunits.  These beta and gama chains have ITAMs (Tyrosine based activation motifs), which are phosphorylated by Lyn. IgE receptor, FceRI is a tetrameric complex consisting of the IgE binding Alfa-chain, a signal amplifying membrane-tetraspanning β-chain, and a ɣ-chain homodimer.
- FceRI-IgE-P: levels 0-1. Phosphorylated FceRI- IgE complex. FceRI has IgE binding alfa subunit, signal-amplifying β subunit, and two disulfide-linked signal initiating ɣ subunits.  These beta and gama chains have ITAM (Tyrosine based activation motifs), which are phosphorylated by Lyn IgE receptor, FceRI is a tetrameric complex consisting of the IgE binding Alfa-chain, a signal amplifying membrane-tetraspanning β-chain, and a ɣ-chain homodimer. (Cao et al., 2007)
- FcgRIIB: levels 0-1. IgG receptor. FcγRIIB recruits Grb2. Biological responses of mast cells depend on the balance between positive and negative signals that are generated in FcR complexes. The contribution of human mast cell IgG receptors in allergies remains to be clarified. Increasing evidence indicates that mast cells play critical roles in IgG-dependent tissue-specific autoimmune diseases. Convincing evidence was obtained in murine models of multiple sclerosis, rheumatoid arthritis, bullous pemphigoid, and glomerulonephritis. In these models, the intensity of lesions depended on the relative engagement of act
- FcgRIIB-P: levels 0-1. Phosophyrilated FcgRIIB form. Biological responses of mast cells depend on the balance between positive and negative signals that are generated in FcR complexes.  The contribution of human mast cell IgG receptors in allergies remains to be clarified. Increasing evidence indicates that mast cells play critical roles in IgG-dependent tissue-specific autoimmune diseases. Convincing evidence was obtained in murine models of multiple sclerosis, rheumatoid arthritis, bullous pemphigoid, and glomerulonephritis.  In these models, the intensity of lesions depended on the relative engagement of activati
- FYN: levels 0-1. Fyn belongs to the Src  tyrosine kinase family. Fyn phosphorylates Gab2 and Btk. Fyn, is thought to exerts its effects through Grb2-associated binding protein 2 (Gab2)–dependent regulation of PI3K  (Parravicini et al., 2002; Cao et al., 2007; Gilfillan and Rivera 2009)
- Gab2: levels 0-1. Once phosphorylated, the adapter Gab2 recruits PI3-K. NTAL cooperates with LAT in mast cells to activate PI3K pathway and cytokine production through Grb2 associated binding protein 2 (GAB2).  FCERI aggregation induced translocation of a significant fraction of GAB2 from the cytosol to the plasma membrane by binding GRB2.  Two of the proline rich motifs in GAB2 are binding sites for the SH3 of GRB2.  GAB2 is also recruited to plasma membrane by binding to phosphatidylinositol 3,4,5 trisphosphate (PIP3) with its plecstrin homology (PH) domain. GAB2 can be recruited to FCERI indirectly through G
- GRB2-SOS: levels 0-1. GRB2 is an adapter protein that contains a central SH2 domain flanked by N  and C terminal SH3 domains. GRB2 acts downstream of receptor protein tyrosine kinases and is involved in Ras and MAP kinase pathway activation by associating with the guanine exchange factor (GEF) SOS.  GRB2 is constitutively bound to SOS through its SH3 domains, which interact with a proline rich sequence in the C terminal part of SOS .
- IP3: levels 0-1. Phosphorylated PLC-gamma generates diacylglycerol ( DAG ) and Inositol-1,4,5-trisphosphate ( IP 3 ) from Phosphatidylinositol-4,5-bisphosphate ( PI(4,5)P 2 ). IP 3 activates IR3 receptors ( IP3R ) that results in the release of Ca 2+ from intracellular storage- endoplasmic reticulum (Tkaczyc et al., 2003)
- JNK: levels 0-1. FCERI aggregation has been shown to activate JNK as well as protein kinases upstream of JNK, such as MEKK1 (Mitogen activated protein kinase/ERK Kinase Kinase 1) and JNK kinase (JNKK).  (Deak and Templeton, 1997)
- LAT: levels 0-1. LAT1 is activated by Syk,  Phosphorylated LAT 1 recruits PLCγ, SLP-76,SOS and adapter proteins, such as Gads, Grb2, and Shc. (Alvarez-Errico et al., 2009)
- LAT2: levels 0-1. LAT2  (synonym: NTAL) is expressed and phosphorylated following engagement of FCERI on mast cells.  There is a considerable debate on the role of LAT2 in mast cell.  Depending on the circumstances, LAT2 appears to have a dual role as positive and negative regulator of MC responses elicited via FCERI.  Studies conducted in bone marrow derived mast cells (BMMCs) of mice lacking LAT2 displayed enhanced FCERI mediated tyrosine phosphorylation of several substrates, calcium response, degranulation, and cytokine production.  This indicated that LAT2 negatively regulates FCERI mediated degranulation.
- Lyn: levels 0-1. LYN localized in lipid rafts undergoes an intermolecular autophosphorylation at tyrosine 396.  This residue is present in the activation loop, and its phosphorylation promotes LYN kinase activity. Upon FCGRI IgE aggregation, LYN kinase phosphorylates the tyrosine residues within the ITAM (immunoreceptor tyrosine based activation motifs) of both the beta and gamma subunits (Cao et al., 2007; Alvarez-Errico et al., 2009)
- MEK: levels 0-1. MEK stands here for both Mitogen-activated protein kinase kinases 1 and 2 ( MEK1 and MEK2 ) (synonyms: MAP2K1 and MAP2K2) likes between Raf and ERK in the ERK signalling pathway. (Mor and Philips, 2006, Cao et al., 2007)
- MEKK1: levels 0-1. FCERI aggregation has been shown to activate JNK as well as protein kinases upstream of JNK, such as MEKK1 (Mitogen activated protein kinase/ERK Kinase Kinase 1) and JNK kinase (JNKK).  PAK has been shown to be the upstream kinase involved in the activation of MEKK1. However no direct phosphorylation of MEKK1 by PAK is observed.  Two threonine residues at positions 1400 and 1412 (analogous to 1381 and 1393 in mouse) in the activation loop of MEKK1 between the kinase subdomains VII and VIII are essential for its catalytic activity.  The catalytic domain of MEKK1 is able to autophosphorylate the
- MEKK4_7: levels 0-1. MEKK4/7 lie downstream of MEKK1 and upstream of JNK in the VAV-JNK signalling cascade. (Kawakami et al., 1998)
- NFAT: levels 0-1. Fc epsilon RI induction of ERK, JNK and p38 MAP kinase cascades results in the activation of transcription factors regulating the AP-1 complex ( c-jun, ATF-2 ) and NF-AT, NF-kB, which are crucial for immune response signaling. (Lorentz et al., 2003)
- NF-kB: levels 0-1. Fc epsilon RI induction of ERK, JNK and p38 MAP kinase cascades result in the activation of transcription factors regulating the AP-1 complex ( c-jun, ATF-2 ) and NF-AT, NF-kB, which are crucial for immune response signaling.  (Kim et al., 2011; Iwaki et al., 2005; Balagopalan et al., 2010)
- PAK2: levels 0-1. Pak2 lies downsteam of Rac1 in the VAV-JNK cascade. (Kossof et al., 2013)
- PI3K: levels 0-1. PI3K stants for phosphatidylinositol 3-kinase, which phosphorylates PtdIns4,5P2 to form the lipid messenger PtdIns3,4,5P3. The importance of PI3K activity in mast cells is  supported by the consequences of dysregulation of this pathway.  PI3K-dependent pathways are finely regulated by lipid phosphatases that target its product, PIP3.  SHIP family members seem to play a central role in regulating the FcɛRI-inducible levels of PIP3.  SHIP targets the 5′ position of PIP3 for dephosphorylation and thus opposes PIP5 kinase while creating PI-(3,4)P2, which can bind to the PH domain of a variety of s
- PIP2: levels 0-1; fixed. Phosphorylated PLC-gamma generates diacylglycerol ( DAG ) and Inositol-1,4,5-trisphosphate ( IP 3 ) from Phosphatidylinositol-4,5-bisphosphate ( PI(4,5)P 2 ).
- PIP3: levels 0-1. Phosphorylation of GAB2 results in its recruitment to membrane and activation of Phosphatidylinositol 3-kinase ( PI3K ), which catalyses the synthesis of Phosphatidylinositol-3,4,5-trisphosphate ( PIP3) and thereby stimulates the AKT signaling pathway.
- PKC: levels 0-1. PKC-theta activates I-kappa-B kinase ( IKK ) resulting in NF-kB activation. (Balogopalan et al., 2010; Takesono et al., 2002)
- PLA: levels 0-1. ERK phosphorylation activates cytosolic Phospholipase A2 ( PLA2 ), thereby contributing to the secretion of leukotrienes and prostaglandins, leading to inflammatory responses. (Leslie 2004)
- PLCG1: levels 0-1. LAT associates with both isoforms PLC-gamma  Phosphorylated PLC-gamma generates diacylglycerol ( DAG ) and Inositol-1,4,5-trisphosphate ( IP 3 ) from Phosphatidylinositol-4,5-bisphosphate ( PI(4,5)P 2 ) (Alvarez-Errico et al., 2009, Cao et al., 2007)
- Raf: levels 0-1. Active KRas (on late endosomes) recruits Raf1 (C-Raf) to elicit MAPK signalling. Raf1, MEK1/2 and ERK1/2 may act in the outer side of the Golgi apparatus and attenuate proliferation. Raf1 phosphorylates MAP2K1, MAP2K2. (Yao and Seger, 2009)
- Rac1: levels 0-1. Rac1 is present in inactive state in the cytosol until the reception of extracellular signals by the cell.  Upon cell stimulation, Rac1 is rapidly targeted to the plasma membrane.  The main factors involved in this mobilisation are the Rac GEFs like VAV and phospholipids (PtdIns(4,5)P2, PtdIns(3,4,5) P3) and lipid rafts at the plasma membrane. VAV catalyses the disassociation of GDP from Rac1 by modifying the nucleotide binding site such that GDP is released and subsequently replaced.  The incoming GTP occupies the nucleotide binding site and finally displaces VAV from Rac1  (Bustello et al.,
- RAS: levels 0-1. This component represent the three isoforms (H-, N-, K-) of RAS. RasGDP binds to Sos, leading ot the formation of RasGTP   RasGTP keeps Sos inactive enhancing duration and amplitude of the output. (McKay and Morrison, 2007)  RasGRP1 activates Golgi-associated Ras on this compartment. (Quatela and Phillips, 2006)  K-Ras is found exclusively at the plasma membrane.  H- and N-Ras are also present in endomembrane compartments, such as the endoplasmic reticulum and the Golgi apparatus. (Caloca et al., 2003)  Processed K-Ras is confined primarily to the PM. However, when its polybasic region is phos
- RasGAP-Dok1: levels 0-1. The adapter protein Dok1 recruits the GTPase activating protein RasGAP, which in turns inhibits SOS. (Zhang et al., 2004)
- SHIP-1: levels 0-1. SHIP family members seem to play a central role in regulating the FcɛRI-inducible levels of PIP3.  SHIP1 hdrolyses PIP3 and inhibits it and recruits Dok1. SHIP targets the 5′ position of PIP3 for dephosphorylation and thus opposes PIP5 kinase while creating PI-(3,4)P2, which can bind to the PH domain of a variety of signaling proteins. SHIP-1–null BMMCs showed increased responsiveness to FcɛRI stimulation and increased degranulation and cytokine production, demonstrating the importance of SHIP-1 in maintaining control of mast cell responsiveness. (Gilfillan and Rivera, 2009)
- SLP-76: levels 0-1. Cytosolic adapter SLP-76 recruits Vav1, Btk and adapter proteins Nck and SLP-130. The LAT/Gads/SLP-76 complex creates a platform for the recruitment of multiple signaling molecules, including PLCgamma1, GRB2, NCK, Rho GEFs, VAV, and the Tec family kinases ITK and BTK. (Alvarez-Errico et al., 2009; Balogopalan et al., 2010; Zhang et al., 2000)
- Syk: levels 0-1. Spleen Tyrosine Kinase is recruited by the ITAM region of FceRI. Syk phosphorylates LAT1, LAT2,SLP-76,Btk,SHC,Clnk,3BP2 and possibly Gab2. Tyrosine phosphorylated ITAM in FCERI gamma subunit serves as docking site for SYK (spleen tyrosine kinases), whereas the beta subunit ITAM has an extra tyrosine and is shorter than canonical ITAM which makes it unfit to bind SYK.  Association of SYK to FCERI gamma subunit disrupts the COOH terminal SH2 interdomain interaction of SYK causing a conformational change opening the molecule leading to its activation  (Alvarez-Errico et al., 2009)
- VAV: levels 0-1. Guanin nucleotide exchange factor Vav1 catalyses GDP/GTP exchange on Rac1 and thereby activates it. Activator of RAC GTPases, it is redistributed in the plasma membrane and is phosphorylated following engagement of FCERI.  Phosphorylated SLP-76 tyrosines Y113 and Y128 (112Y and 128Y in mouse) provide binding sites for the SH2 domains of VAV.  The binding of VAV to these phosphotyrosine residues may link SLP 76 to the Jun amino terminal kinase (JNK) pathway and the actin cytoskeleton.  (Alvarez-Errico et al., 2007; Manetz et al., 2010,; Balagopalan et al., 2010)

Logical rules
- Akt: level 1 if PIP3; otherwise 0
   inputs: PIP3 (activates)
   PMID 16456001
- AP-1: level 1 if c-Fos and C-Jun; otherwise 0
   inputs: c-Fos (activates), C-Jun (activates)
   PMID 7816143
- Bcr: level 1 if SLP-76; otherwise 0
   inputs: SLP-76 (activates)
   PMID 23820730, PMID 9407116, PMID 9872323
- Btk: level 1 if Lyn and Syk; otherwise 0
   inputs: Lyn (activates), Syk (activates)
   PMID 19909365, PMID 19290926
- C-Jun: level 1 if JNK; otherwise 0
   inputs: JNK (activates)
- c-Fos: level 1 if ERK; otherwise 0
   inputs: ERK (activates)
   PMID 24886961
- Ca: level 1 if IP3; otherwise 0
   inputs: IP3 (activates)
   PMID 17336609
- CALCINEURIN: level 1 if Ca; otherwise 0
   inputs: Ca (activates)
   PMID 12975316
- Cbp_PAG: level 1 if Lyn; otherwise 0
   inputs: Lyn (activates)
   PMID 16750977
- Csk: level 1 if Cbp_PAG; otherwise 0
   inputs: Cbp_PAG (activates)
   PMID 16750977
- DAG: level 1 if PIP2 and PLCG1; otherwise 0
   inputs: PIP2 (activates), PLCG1 (activates)
- Elk-1: level 1 if ERK or JNK; otherwise 0
   inputs: JNK (activates), ERK (activates)
   PMID 15041029
- ERK: level 1 if MEK; otherwise 0
   inputs: MEK (activates)
   PMID 15041029
- FceRI-IgE: level 1 if Ag and Lyn; otherwise 0
   inputs: Lyn (activates), Ag (activates)
   PMID 17947660
- FceRI-IgE-P: level 1 if active inputs are exactly {FceRI-IgE}; otherwise 0
   inputs: FceRI-IgE (activates)
   PMID 17947660
- FcgRIIB: level 1 if Ag; otherwise 0
   inputs: Ag (activates)
   PMID 17498061
- FcgRIIB-P: level 1 if Lyn and FcgRIIB; otherwise 0
   inputs: FcgRIIB (activates), Lyn (activates)
   PMID 17498061
- FYN: level 1 if not Csk; otherwise 0
   inputs: Csk (inhibits)
   PMID 19290926, PMID 17947660, PMID 12089510
- Gab2: level 1 if FYN and LAT2; otherwise 0
   inputs: LAT2 (activates), FYN (activates)
   PMID 12089510, PMID 20335178, PMID 16456001
- GRB2-SOS: level 1 if LAT and not RasGAP-Dok1 and Bcr and not ERK; otherwise 0
   inputs: ERK (inhibits), RasGAP-Dok1 (inhibits), Bcr (activates), LAT (activates)
   PMID 17496910, PMID 19909365, PMID 20610546, PMID 10811803
- IP3: level 1 if PIP2 and PLCG1; otherwise 0
   inputs: PIP2 (activates), PLCG1 (activates)
   PMID 13129935
- JNK: level 1 if MEKK4_7; otherwise 0
   inputs: MEKK4_7 (activates)
   PMID 9078260
- LAT: level 1 if Syk; otherwise 0
   inputs: Syk (activates)
   PMID 19909365
- LAT2: level 1 if Syk and Lyn; otherwise 0
   inputs: Lyn (activates), Syk (activates)
   PMID 17911602
- Lyn: level 1 if not cCbl and Lyn; otherwise 0
   inputs: Lyn (activates), cCbl (inhibits)
   PMID 19909365, PMID 17947660
- MEK: level 1 if Raf; otherwise 0
   inputs: Raf (activates)
   PMID 16551266, PMID 17947660
- MEKK1: level 1 if PAK2; otherwise 0
   inputs: PAK2 (activates)
   PMID 9078260, PMID 9065412
- MEKK4_7: level 1 if MEKK1; otherwise 0
   inputs: MEKK1 (activates)
   PMID 9712046
- NFAT: level 1 if CALCINEURIN; otherwise 0
   inputs: CALCINEURIN (activates)
   PMID 12743571
- NF-kB: level 1 if PKC; otherwise 0
   inputs: PKC (activates)
   PMID 21807818, PMID 16176929, PMID 20610546
- PAK2: level 1 if Rac1; otherwise 0
   inputs: Rac1 (activates)
   PMID 23204526
- PI3K: level 1 if Gab2; otherwise 0
   inputs: Gab2 (activates)
   PMID 19290926
- PIP3: level 1 if PIP2 and PI3K and not SHIP-1; otherwise 0
   inputs: PI3K (activates), SHIP-1 (inhibits), PIP2 (activates)
- PKC: level 1 if DAG; otherwise 0
   inputs: DAG (activates)
   PMID 20610546, PMID 12118060
- PLA: level 1 if ERK; otherwise 0
   inputs: ERK (activates)
   PMID 15041029
- PLCG1: level 1 if (LAT or PIP3) and Syk and Btk; otherwise 0
   inputs: PIP3 (activates), Syk (activates), Btk (activates), LAT (activates)
   PMID 19909365, PMID 17947660
- Raf: level 1 if RAS; otherwise 0
   inputs: RAS (activates)
   PMID 19565474
- Rac1: level 1 if VAV and SLP-76 and Bcr; otherwise 0
   inputs: SLP-76 (activates), VAV (activates), Bcr (activates)
   PMID 22714419, PMID 9712046
- RAS: level 1 if GRB2-SOS or PKC; otherwise 0
   inputs: GRB2-SOS (activates), PKC (activates)
   PMID 12782630, PMID 17496910, PMID 19615955, PMID 16488589
- RasGAP-Dok1: level 1 if SHIP-1; otherwise 0
   inputs: SHIP-1 (activates)
   PMID 15557172
- SHIP-1: level 1 if FcgRIIB-P; otherwise 0
   inputs: FcgRIIB-P (activates)
   PMID 19290926
- SLP-76: level 1 if Syk; otherwise 0
   inputs: Syk (activates)
   PMID 19909365, PMID 20610546, PMID 10811803
- Syk: level 1 if ((FceRI-IgE-P and Lyn) or (Syk and ERK)) and not cCbl; otherwise 0
   inputs: FceRI-IgE-P (activates), ERK (activates), Lyn (activates), cCbl (inhibits), Syk (activates)
   PMID 19909365
- VAV: level 1 if Syk; otherwise 0
   inputs: Syk (activates)
   PMID 1909365, PMID 11340169, PMID 20610546